TRAPPC5 (Homo sapiens): relations recorded in Comparative Toxicogenomics Database
This database curates links between chemicals and genes. Its gene-to-gene pairs are inferred by rule, often only because both genes are linked to the same chemical, so the cited papers may not show a direct effect.

TRAPPC5 has its state changed by AQP7 [PMID 11972053, 32406909]; AQP9 [PMID 11972053, 19341753, 32406909]; AS3MT [PMID 28537708, 32406909]; CTSL [PMID 23968587, 32406909]; GSTO1 [PMID 16930657, 32406909]; PNP [PMID 12928150, 19248796, 32406909]; SLCO1B1 [PMID 16479312, 32406909].
TRAPPC5 is affected by Lactic Acid [PMID 30851411]; aristolochic acid A [PMID 33212167]; arsenite(3-) [PMID 32406909]; benzo[a]pyrene [PMID 27901495]; cadmium atom [PMID 35301059]; carcinogenic agent [PMID 22269147]; decabromodiphenyl ether [PMID 24834073]; diallyl trisulfide [PMID 34995734]; mutagen [PMID 22269147]; tris(2-butoxyethyl) phosphate [PMID 29024780]; valproic acid [PMID 23179753, 25979313, 27188386].
TRAPPC5 is in a complex with G3BP1.